Relations of Homo sapiens APLP2 in PhosphoSitePlus, through Pathway Commons

APLP2 has its phosphorylation controlled by CDK1 [PMID 9109675, 11517218, 14970211, 23312004]; MAPK10 [PMID 9109675, 11517218, 14970211, 23312004]; MAPK8 [PMID 9109675, 11517218, 14970211, 23312004]; MAPK9 [PMID 9109675, 11517218, 14970211, 23312004]; PRKCA [PMID 9109675].